Pathway figure: Control Analysis of Protein-Protein Interaction Network Reveals Potential Regulatory Targets for MYCN
Paper: Control Analysis of Protein-Protein Interaction Network Reveals Potential Regulatory Targets for MYCN. Chunyu Pan, et al. Front Oncol. 2021;11:633579. PMC8096904, F5
Possible Homo sapiens genes, matched automatically to the figure's text: EGFR, IGF1R, ERBB2, KRAS, MAX, MNT, FGFR1, PTEN, MXD1, FGFR2, PIK3CA, MYC, MXD3, PIK3R1, MLXIP, MYCN, MXD4, MGA, MLX, MYCL, MXI1, HRAS, CCND1, TGFBR1, FGFR3, TGFBR2, SMAD2, SMAD4, ACVR2A, SMAD3, ACVR1B

Caption: Cancer pathway of indispensable genes. (A–C) are the pathways that EGFR, MAX, MNT, SMAD3 associated with MYCN or MYC, respectively.
